Xrcc4 (MGI:MGI:1333799)
Organism: Mus musculus
Type: Gene Ontology causal activity model

Annotated activities:
- Xrcc4 acts causally upstream of or within response to ionizing radiation [mutant phenotype: PMID 17713479]
- Xrcc4 acts causally upstream of or within double-strand break repair [mutant phenotype: PMID 11751629]
- Xrcc4 acts causally upstream of or within positive regulation of fibroblast proliferation [mutant phenotype: PMID 9875844]
- Xrcc4 acts causally upstream of or within V(D)J recombination (occurs in fibroblast) [mutant phenotype: PMID 10716994]
- Xrcc4 acts causally upstream of or within isotype switching (occurs in mature B cell) [mutant phenotype: PMID 17713479]
- Xrcc4 acts causally upstream of or within V(D)J recombination [direct assay: PMID 15194694]
- Xrcc4 acts causally upstream of or within negative regulation of neuron apoptotic process (occurs in cerebral cortex) [mutant phenotype: PMID 9875844]
- Xrcc4 acts causally upstream of or within positive regulation of neurogenesis [mutant phenotype: PMID 9875844]
- Xrcc4 acts causally upstream of or within response to gamma radiation (occurs in fibroblast) [mutant phenotype: PMID 9875844]
- Xrcc4 acts causally upstream of or within double-strand break repair (occurs in fibroblast) [mutant phenotype: PMID 9875844]
- Xrcc4 acts causally upstream of or within T cell differentiation in thymus (results in acquisition of features of DN2 thymocyte) [mutant phenotype: PMID 9875844]
- Xrcc4 acts causally upstream of or within response to X-ray [mutant phenotype: PMID 9875844]
- Xrcc4 acts causally upstream of or within in utero embryonic development [mutant phenotype: PMID 9875844]
- Xrcc4 acts causally upstream of or within immunoglobulin V(D)J recombination (occurs in pro-B cell) [mutant phenotype: PMID 9875844]
- Xrcc4 acts causally upstream of or within central nervous system development (results in development of cerebral cortex) [mutant phenotype: PMID 9875844]
- Xrcc4 acts causally upstream of or within pro-B cell differentiation (results in acquisition of features of pro-B cell) [mutant phenotype: PMID 9875844]
- Xrcc4 acts causally upstream of or within double-strand break repair via nonhomologous end joining (occurs in mature B cell) [mutant phenotype: PMID 17713479]
Other statements:
- Xrcc4 (part of DNA-dependent protein kinase-DNA ligase 4 complex) [direct assay: PMID 15194694]